Caption: A variety of polyphenolic compounds, including caffeic acid, ferulic acid, vanillin, vanillic acid, and resveratrol are biosynthesized in plants through shikimate pathway and subsequent secondary metabolic pathways.
Paper: Polyphenols and Small Phenolic Acids as Cellular Metabolic Regulators. Mark Obrenovich, et al. Curr Issues Mol Biol. 2022 Sep;44(9):4152-4166. PMC9498149, F3
Pathway figure: Polyphenols and Small Phenolic Acids as Cellular Metabolic Regulators
